Regulon: Glycine regulon
Species: Vibrio parahaemolyticus RIMD 2210633
Database: RegPrecise 3
Biological process: Glycine metabolism
Effector: Glycine
Regulator family: RF00504
Regulog: Glycine - Vibrionales
Regulator type: RNA regulatory element
Size: 1 genes in 1 operons
Method: comparative genomics reconstruction; positions are relative to the first gene's start codon

Regulated operons:
Operon glyP
  Element: TGAAGACTGCAGGAG... at -327 (score 30.2); CTCTGGAGAGAACCG... at -211 (score 63.3)
  glyP (VP1741): Sodium/glycine symporter GlyP
